Glutamatergic modulation of striatal NOS interneurons by cortical inputs
Nitric Oxide–Soluble Guanylyl Cyclase–Cyclic GMP Signaling in the Striatum: New Targets for the Treatment of Parkinson's Disease?. Anthony R. West, et al. Front Syst Neurosci. 2011;5:55. PMC3129139, F2

Glutamatergic modulation of striatal NOS interneurons by cortical inputs. Corticostriatal activation exerts direct excitatory effects on NOS interneurons via AMPA and NMDA receptor activation. NMDA receptor-dependent calcium influx activates nNOS and facilitates the conversion of l-arginine into l-citrulline and NO production. Dopamine release from the nigrostriatal pathway facilitates nNOS activity via D1/5 receptor stimulation. Furthermore, striatal NMDA receptor activation plays a critical role in the facilitatory effects of D1/5 receptor activation on striatal NO synthesis. Given that D1/5 receptor tone is also necessary for NMDA receptor activation of NOS, it is likely that reciprocal DA and glutamate interactions are crucial for the activation of striatal nNOS and NO transmission.

Possible Homo sapiens genes, matched automatically to the figure's text: NOS1, GRIN2A, NOS2, GRIN2D, GRIN3A, GRIN1, CNR1, GRIN2B, GRIN3B, NOS3, GRIN2C
